PAC, protein PALE CRESS (Arabidopsis thaliana)
==============================================

Lipid-related gene in the LIPID MAPS Proteome Database (LMP011127). Gene ID 819424. UniProt Q39089.

Synonyms: F11L15.2; PAC; PALE CRESS
Alternate names: protein PALE CRESS
Summary: The pale cress (pac) mutant affects chloroplast and leaf development; mutants are ABA-deficient and accumulate lower levels of carotenoids and chlorophyll compared to wild type. PAC is probably involved in chloroplast mRNA maturation. Three alternative transcripts of this gene exist.